Disease: Ehlers-Danlos syndrome kyphoscoliosis type
KEGG disease H02245
Category: Congenital malformation

Ehlers-Danlos syndrome kyphoscoliosis type (EDSKSCL) is an autosomal recessive connective tissue disorder characterized by severe muscular hypotonia and kyphoscoliosis at birth, joint hypermobility, and skin fragility. It is caused by a deficiency of collagen lysyl hydroxylase due to mutations in PLOD1. Recently, it has been reported that mutations in FKBP14 cause an Ehlers-Danlos syndrome with progressive kyphoscoliosis, myopathy, and hearing loss (EDSKMH).

[Genes]
- (EDSKSCL1) PLOD1 (procollagen-lysine,2-oxoglutarate 5-dioxygenase 1)
- (EDSKSCL2) FKBP14 (FKBP prolyl isomerase 14)

[Parent group]
- Ehlers-Danlos syndrome

[Subgroups]
- Nevo syndrome
- Ehlers-Danlos syndrome with progressive kyphoscoliosis, myopathy, and hearing loss

[Classification]
- Human diseases in ICD-11 classification > 20 Developmental anomalies > Multiple developmental anomalies or syndromes > LD28  Syndromes with connective tissue involvement as a major feature

[Cross-references]
- ICD-11: LD28.1Y
- MeSH: C536198
- OMIM: 225400 614557

[References]
- Giunta C et al. Nevo syndrome is allelic to the kyphoscoliotic type of the Ehlers-Danlos syndrome (EDS VIA). Am J Med Genet A 133A:158-64 (2005) PMID:15666309 [PLOD1]
- Baumann M et al. Mutations in FKBP14 cause a variant of Ehlers-Danlos syndrome with progressive kyphoscoliosis, myopathy, and hearing loss. Am J Hum Genet 90:201-16 (2012) PMID:22265013 [FKBP14]
